Tolmetin
KEGG compound C07149

Properties:
- Formula: C15H15NO3
- Exact mass: 257.1052
- Mol weight: 257.28

Comment:
- Same as: D02355

Cross-references:
- CAS: 26171-23-3
- PubChem: 9358
- PDB-CCD: TLT[PDBj]
- NIKKAJI: J20.519B
